Pathway figure: TGFB and NOTCH activation in AoSMCs stimulated with P
Paper: The periodontal pathogen Porphyromonas gingivalis changes the gene expression in vascular smooth muscle cells involving the TGFbeta/Notch signalling pathway and increased cell proliferation. Boxi Zhang, et al. BMC Genomics. 2013;14:770-770. PMC3827841, Figure 6
Text mining of the figure suggests these Homo sapiens genes: LAP, SMAD2, SMAD3, SMAD7, SMAD4, HES1

Caption: TGF-β and NOTCH activation in AoSMCs stimulated with P. gingivalis. Treatment of AoSMCs with viable P. gingivalis, increases the mRNA expression level of TGF-beta. TGF-beta is secreted as a latent complex which can be activated by a number of agents. The activation of TGF-beta interacts with TGFRII and this complex further phosphorylates TGFRI to activate the Smad pathway by phosphorylation at the carboxyl terminus. During this process, Smad anchor for receptor activation (SARA) can facilitate TGF-beta receptor complex to bind to R-Smads (Smad 2/3). Once the R-Smads being phosphorylated, they bind to Co-Smads to form a complex which go into nucleus and regulates the transcription of several targets genes involved in atherosclerosis. Beside this, TGF-beta and NOTCH pathway can collaborate with each other by direct interaction between Smad3 and NICD.
